Schematic representation of the As cycle in the environment and plants
Arsenic tolerance in plants: “Pas de deux” between phytochelatin synthesis and ABCC vacuolar transporters. Jean-François Briat. Proc Natl Acad Sci U S A. 2010 Dec 7;107(49):20853-20854. PMC3000288, F1

Schematic representation of the As cycle in the environment and plants. Equilibrium between arsenate [As(V)] and arsenite [As(III)] in soil solutions is mainly dependent on the redox conditions. Arsenate is taken up by roots by phosphate transporters (P), and arsenite is taken up by a subclass of aquaporins (NIP), some of them also transporting silicon (Si). Methylated forms of As (MetAs) are also taken up by NIP and Si transporters. Inside plants, these types of transporters are also involved in the distribution of As between organs and tissues. As(V) is enzymatically reduced into As(III) in plant cells by arsenate reductase (AR), leading to the conversion of glutathione (GSH) to its oxidized form (GSSG). Arsenite can be effluxed to the environment by a root Si transporter or methylated. A cascade of methylation can then transform As into a gaseous form that is volatilized. Another pathway of detoxification occurs by the synthesis of phytochelatins (PCs) corresponding to a three enzymatic step condensation of three amino acids: cysteine (Cys), glutamate (Glu), and glycine (Gly). PC synthesis and their complexation to As(III) are coordinated to the transport of the PC–As(III) complex to the vacuole subcellular compartment through the activity of two members of a subclass of ATP binding cassette (ABC) transporters: ABCC1 and -2.

Text mining of the figure suggests these Homo sapiens genes: ABCC2, ABCC1, PC, AR, SI
